Reaction: Heparan sulfate, degradation product 22 + H2O = Heparan sulfate, degradation product 23 + aldehydo-L-iduronate
Not balanced or not checked.
Compounds:
- Heparan sulfate, degradation product 22 (MNXM11767; biggM:hs_deg22)
- H2O (WATER; mnx:WATER), H2O, charge 0, SMILES [H]O[H]
- Heparan sulfate, degradation product 23 (MNXM11768; biggM:hs_deg23)
- aldehydo-L-iduronate (MNXM727431; chebi:21338), C6H9O7, charge -1, SMILES O=C[C@H](O)[C@@H](O)[C@H](O)[C@@H](O)C(=O)[O-]

The same reaction in each source database:
- BiGG: Heparan sulfate, degradation product 23 + L-Iduronate = H2O H2O + Heparan sulfate, degradation product 22

Names: Alpha-L-iduronidase, lysosomal

Source identifiers: BiGG IDOAASE3ly
MetaNetX MNXR100799
